Pathway figure: Metabolic reconstruction for some of the most important functions in the Ktedonobacteria MAGs isolated from the youngest soil using KEGG (more information in  and ), dashed lines were used for incomplete pathways
Paper: Reconstructing Genomes of Carbon Monoxide Oxidisers in Volcanic Deposits Including Members of the Class Ktedonobacteria. Marcela Hernández, et al. Microorganisms. 2020 Dec;8(12):1880. PMC7761526, F7
Possible Homo sapiens genes, matched automatically to the figure's text: WDTC1, FER

Caption: Metabolic reconstruction for some of the most important functions in the Ktedonobacteria MAGs isolated from the youngest soil using KEGG (more information in and ), dashed lines were used for incomplete pathways. Multi-arrow lines indicate several steps of a pathway.
